Relations of Homo sapiens CHST12 in Recon X, through Pathway Commons
Pathway Commons derived these pairs by rule from the database's reactions. Any PMIDs belong to those reactions, and may not test the pair.

CHST12 catalyses a step that follows the step catalysed by CHPF [PMID 1147079, 10722746, 10781601, 11056388, 11514575, 11788602 and 8 more]; CHSY1 [PMID 1147079, 10722746, 10781601, 11056388, 11514575, 11788602 and 8 more]; CHSY3 [PMID 1147079, 10722746, 10781601, 11056388, 11514575, 11788602 and 8 more]; CSGALNACT1 [PMID 1147079, 10722746, 10781601, 11056388, 11514575, 11788602 and 8 more]; CSGALNACT2 [PMID 1147079, 10722746, 10781601, 11056388, 11514575, 11788602 and 8 more]; SLC35B2 [PMID 1147079, 8619989, 10722746, 10781601, 11056388, 11139592 and 5 more].
CHST12 catalyses a step that precedes the step catalysed by CHPF [PMID 1147079, 10722746, 10781601, 11056388, 11514575, 12080076 and 6 more]; CHPF2 [PMID 1147079, 10722746, 10781601, 11056388, 11514575, 12080076 and 6 more]; CHST7 [PMID 1147079, 9883891, 10722746, 10781596, 10781601, 10913333 and 5 more]; CHSY1 [PMID 1147079, 10722746, 10781601, 11056388, 11514575, 12080076 and 6 more]; CHSY3 [PMID 1147079, 10722746, 10781601, 11056388, 11514575, 12080076 and 6 more]; UST [PMID 1147079, 10187838, 10722746, 10781601, 11056388, 12080076 and 2 more].
CHST12 controls consumption of 3'-phosphonato-5'-adenylyl sulfate(4-) [PMID 1147079, 10722746, 10781601, 11056388, 11139592, 12080076 and 2 more].
CHST12 controls production of adenosine 3',5'-bismonophosphate(4-) [PMID 1147079, 10722746, 10781601, 11056388, 11139592, 12080076 and 2 more]; chondroitin sulfate E (GalNAc4,6diS-GlcA), precursor 5a [PMID 1147079, 10722746, 10781601, 11056388, 12080076, 12512856 and 1 more].